FCHO1: pathway-derived functional interactions
Reactome functional interaction network. Organism: Homo sapiens.

- FCHO1 is acted on by [activation] ARF6, ARFGAP1.
- FCHO1 is functionally linked, without direction, to [same complex, shared input] AAK1, ADRB2, AGFG1, AP2A1, AP2A2, AP2B1, AP2M1, AP2S1, APOB, AREG, ARRB1, ARRB2, AVP, AVPR2, BTC, CBL, CD3D, CD3G, CD4, CFTR, CHRM2, CLTA, CLTB, CLTC, CLTCL1, DAB2, DVL2, EGF, EGFR, EPGN, EPS15L1, EREG, FZD4, GRB2, HBEGF, HGS, IGF2R, IL7R, ITSN1, KIAA0319, LDLR, LDLRAP1, LRP2, M6PR, NECAP1, PICALM, PIK3C2A, REPS1, REPS2, RPS27A, SCARB2, SGIP1, SH3GL2, SH3KBP1, SLC18A3, SLC2A8, STAM, STAM2, STON2, SYT1, SYT2, SYT9, TF, TFRC, TGFA, TGOLN2, UBA52, UBB, UBC, VAMP2, VAMP3, VAMP4, VAMP7, VAMP8, WNT5A.
- FCHO1 is functionally linked, without direction, to [shared input] AMPH, BIN1, FNBP1, FNBP1L, PACSIN2, SNX9, TRIP10.
- FCHO1 is inhibited by (-) [inhibition, same complex, shared input] EPN1, EPN2, EPS15.
- FCHO1 is inhibited by (-) [inhibition] UBQLN2.